arsenate reduction (respiratory) (MetaCyc pathway)

1 reaction in ModelSEED biochemistry, ordered through shared intermediates.

1. H2O + Arsenite + Acceptor <=> H+ + Arsenate + Donor-H2
  arsenate:(acceptor) oxidoreductase, rxn17217; EC 1.20.99.1

Classes: Anaerobic Respiration; ; Degradation/Utilization/Assimilation-Other; Generation of Precursor Metabolite and Energy; Degradation/Utilization/Assimilation

Contained in: arsonoacetate degradation